naphthenic acid
Danio rerio, Comparative Toxicogenomics Database, MeSH C046170

Naphthenic acid results in increased expression of mRNA:
- cyp19a1b, esr1, esr2a, vtg1 (PMID 25995127)

Effects on cell and tissue processes:
- naphthenic acid affects embryo development ending in birth or egg hatching, in Embryo, Nonmammalian, Yolk Sac (PMID 25995127)
- naphthenic acid affects embryo development ending in birth or egg hatching, in Embryo, Nonmammalian, Pericardium (PMID 25995127)
- naphthenic acid affects embryo development ending in birth or egg hatching, in Embryo, Nonmammalian, Spine (PMID 25995127)
- naphthenic acid results in decreased hatching, in Embryo, Nonmammalian (PMID 25995127)
